MNXR180828: phospholipid: diacylglycerol acyltransferase (18:1(9Z))

Reaction: 1,2-Diacyl-sn-glycerol (1-(9Z)-octadecenoyl,2-(11Z)-octadecenoyl, 18:1(9Z)/18:1(11Z)) (MNXM145573) + 1-Hexadecanoyl-2-(9Z-octadecenoyl)-sn-glycero-3-phosphate (MNXM739326) = 1-hexadecanoyl-sn-glycerol 3-phosphate (MNXM732966) + TG(18:1(9Z)/18:1(11Z)/18:1(9Z))[iso3] (MNXM85618)
Not balanced or not checked.

The same reaction in each source database:
- ModelSEED rxn35071 (phospholipid: diacylglycerol acyltransferase (18:1(9Z)); R_PLDAGAT1819Z18111Z1819Z1): 1-Hexadecanoyl-2-(9Z-octadecenoyl)-sn-glycero-3-phosphate + 1,2-Diacyl-sn-glycerol (1-(9Z)-octadecenoyl,2-(11Z)-octadecenoyl, 18:1(9Z)/18:1(11Z)) = 1-hexadecanoyl-sn-glycerol 3-phosphate + Triacylglycerol (18:1(9Z)/18:1(11Z)/18:1(9Z))
